Ccl25 (MGI:MGI:1099448)
Organism: Mus musculus
Type: Gene Ontology causal activity model

Annotated activities:
- Ccl25 has chemokine activity [direct assay: PMID 10623805]
- Ccl25 acts causally upstream of or within chemotaxis [direct assay: PMID 10623805]
- Ccl25 acts causally upstream of or within leukocyte migration (occurs in thymus primordium; results in movement of pro-T cell) [direct assay: PMID 15358618]
- Ccl25 has protein binding; input Ccr9 [physical interaction: PMID 10623805]